# conserved hypothetical protein (PA1192); also called ydaO

Organism: Pseudomonas aeruginosa PAO1
Location: Cytoplasmic
General function: tRNA processing

## Gene Ontology
Process: tRNA processing